Neurological dysfunctions associated with altered BACE1-dependent Neuregulin-1 signaling
Neurological dysfunctions associated with altered BACE1-dependent Neuregulin-1 signaling. Xiangyou Hu, et al. J Neurochem. ;136(2):234-249. PMC4833723, Figure 4

Disrupted functions in dopamine receptor-, GABA receptor-, and NMDAR-mediated neurotransmission are commonly suggested to contribute to schizophrenia etiologies. The ErbB4 receptor is present in pyramidal glutamatergic neurons, GABA-producing interneurons, and dopamine (DA)-producing neurons. Reduced Nrg1 levels decrease ErbB4 signaling in these cells. The consequent reduction in DA transmission will impair synaptic function via the DA-D4R or DA-D1R pathway or decreased stimulation of GABA-producing interneurons. ErbB4 signaling is required for GABA release, which is required for synchronizing synaptic function in glutamergic neurons. Decreased Nrg1-ErbB4 signaling in glutamergic neurons can have a direct impact on NR2 (NR2A and NR2B) phosphorylation via fyn and pyk2 activity, while increased Nrg1 may inhibit src-mediated phosphorylation of NMDARs. PSD-95 has a PDZ domain, which mediates binding of Src/fyn to the ErbB4 receptor.

Automatic matches of the figure's words to Mus musculus gene names (unchecked): Erbb4, Src, da, Fyn
